# ZNF582
Organism: Homo sapiens
Identifier: Q96NG8
Protein name: Zinc finger protein 582

Regulation collected from pathway and interaction resources:
- Transcription factors without a cited paper, each regulates transcription of ZNF582: STAT1 [HOCOMOCO, JASPAR, KEGG, DoRothEA confidence C]

Intercellular roles and location: intracellular